CB65
Mus musculus, Comparative Toxicogenomics Database, MeSH C000626985

CB65 affects the expression of protein:
- Foxp3 (PMID 30552973)

CB65 affects the expression of mRNA:
- Gata3 (PMID 30552973)
